# pectin degradation locus of Bacteroides cellulosilyticus (PUL0548)

Experimentally studied polysaccharide utilization locus (dbCAN-PUL).
Substrate: pectin
Direction: degradation
Organism: Bacteroides cellulosilyticus
Genome: CP012801.1, 3934555-3947059
Loci: BcellWH2_03074-BcellWH2_03080
Evidence: RNA-Seq
PMID: 23976882
CAZyme families: GH28,GH92
Paper: Effects of diet on resource utilization by a model human gut microbiota containing Bacteroides cellulosilyticus WH2, a symbiont with an extensive glycobiome. 23976882, PLoS Biol. 2013;11(8):e1001637. doi: 10.1371/journal.pbio.1001637. Epub 2013 Aug 20.

The human gut microbiota is an important metabolic organ, yet little is known about how its individual species interact, establish dominant positions, and respond to changes in environmental factors such as diet. In this study, gnotobiotic mice were colonized with an artificial microbiota comprising 12 sequenced human gut bacterial species and fed oscillating diets of disparate composition. Rapid, reproducible, and reversible changes in the structure of this assemblage were observed. Time-series microbial RNA-Seq analyses revealed staggered functional responses to diet shifts throughout the assemblage that were heavily focused on carbohydrate and amino acid metabolism. High-resolution shotgun metaproteomics confirmed many of these responses at a protein level. One member, Bacteroides cellulosilyticus WH2, proved exceptionally fit regardless of diet. Its genome encoded more carbohydrate active enzymes than any previously sequenced member of the Bacteroidetes. Transcriptional profiling indicated that B. cellulosilyticus WH2 is an adaptive forager that tailors its versatile carbohydrate utilization strategy to available dietary polysaccharides, with a strong emphasis on plant-derived xylans abundant in dietary staples like cereal grains. Two highly expressed, diet-specific polysaccharide utilization loci (PULs) in B. cellulosilyticus WH2 were identified, one with characteristics of xylan utilization systems. Introduction of a B. cellulosilyticus WH2 library comprising >90,000 isogenic transposon mutants into gnotobiotic mice, along with the other artificial community members, confirmed that these loci represent critical diet-specific fitness determinants. Carbohydrates that trigger dramatic increases in expression of these two loci and many of the organism's 111 other predicted PULs were identified by RNA-Seq during in vitro growth on 31 distinct carbohydrate substrates, allowing us to better interpret in vivo RNA-Seq and proteomics data. These results offer insight into how gut microbes adapt to dietary perturbations at both a community level and from the perspective of a well-adapted symbiont with exceptional saccharolytic capabilities, and illustrate the value of artificial communities.

Genes in order:

BcellWH2_03074 (pehX_6), 1-1461 (-): CAZyme, GH28
BcellWH2_03075, 1464-3677 (-): CAZyme, GH92
BcellWH2_03076, 3683-5752 (-): CAZyme, GH92
BcellWH2_03077, 5829-7379 (-): SusD family protein
BcellWH2_03078, 7404-10751 (-): transporter, TC 1.B.14.6.1
BcellWH2_03079, 10892-11863 (-): signal transduction protein, FecR
BcellWH2_03080 (rpoE_5), 11942-12505 (-): transcription factor, GerE,DBD-SUPERFAMILY + 0039939